Regulon: FruR regulon
Organism: Bacillus cereus ATCC 14579
Source: RegPrecise 3
Regulator type: Transcription factor
Size: 3 genes in 1 operons
Method: comparative genomics reconstruction; positions are relative to the first gene's start codon
Biological process: Fructose utilization
Effector: Fructose-6-phosphate
Regulator family: DeoR
Regulator locus tag: BC3720
Regulog: FruR - Bacillales

Regulated operons:
- fruR-fruK-fruA. Site: TGGATGTTTT-(0)-TGATTATTTT at -86 (score 8.2). Genes: fruR (BC3720): Transcriptional regulator of fructose utilization, DeoR family; fruK (BC3719): 1-phosphofructokinase (EC 2.7.1.56); fruA (BC3718): PTS system, fructose-specific IIA component (EC 2.7.1.69) / PTS system, fructose-specific IIB component (EC 2.7.1.69) / PTS system, fructose-specific IIC component (EC 2.7.1.69).
